Curated chemical-gene interactions, Comparative Toxicogenomics Database
Organism: Mus musculus

The compound results in increased expression of mRNA:
- Gclc, Gclm, Hmox1, Nqo1 (PMID 27511913)

The compound results in increased expression of protein:
- Gclc, Hmox1, Nqo1 (PMID 27511913)

Interactions in context:
- GSK3B protein inhibits the reaction [the compound results in increased expression of GCLC mRNA] (PMID 27511913)
- GSK3B protein inhibits the reaction [the compound results in increased expression of GCLC protein] (PMID 27511913)
- U 0126 inhibits the reaction [the compound results in increased expression of GCLC mRNA] (PMID 27511913)
- U 0126 inhibits the reaction [the compound results in increased expression of GCLC protein] (PMID 27511913)

Effects on cell and tissue processes:
- the compound inhibits the reaction [tert-Butylhydroperoxide results in increased cell death], in Hepatocytes, Cells, Cultured (PMID 27511913)

Compound: nectandrin-B (MeSH C524653)
